Pathway figure: Molecular events associated with the repressive effect induced by PTCH1 receptor on the SMO activity and the activation of the Hh signaling pathway mediated by the SHH protein in the primary cilium
Paper: Frequent Deregulations in the Hedgehog Signaling Network and Cross-Talks with the Epidermal Growth Factor Receptor Pathway Involved in Cancer Progression and Targeted Therapies. Murielle Mimeault, et al. Pharmacol Rev. 2010 Sep;62(3):497-524. PMC2964899, F3
Candidate Homo sapiens genes, from OCR of the figure and alias matching: SHH, AR, SMO

Caption: Schematic representation of molecular events associated with the repressive effect induced by PTCH1 receptor on the SMO activity and the activation of the Hh signaling pathway mediated by the SHH protein in the primary cilium. a, in the absence of the SHH ligand, PTCH1 is localized at the base of the ciliary structure and inhibits SMO protein translocation to the primary cilium and its activation. In the absence of activated SMO protein, the negative modulator of Hh cascade SUFU sequesters full-length GLI proteins in the cytoplasm and prevents their nuclear translocation, Hh target gene expression, and induction of a cellular response. Moreover, the cytoplasmic GLI proteins also may be degraded through the proteasomal pathway, and the GLI3 protein cleaved into a C-terminal fragment (GLI3R) that acts as a nuclear transcriptional repressor of Hh gene expression. b, the binding of the mature and lipid-modified SHH protein to the PTCH1 receptor in the primary cilium leads to its translocation out of the ciliary structure and retrieves its repressive effect on the SMO protein localized in intracellular vesicles or plasma membrane out of the primary cilium. These molecular events culminate in SMO translocation into the primary cilium and activation of downstream signaling elements, GLI proteins localized in the primary cilium. The negative modulator of GLI proteins, SUFU protein, is then degraded by the proteasomal pathway, and the activated GLI zinc-finger transcriptional activators, GLI1 or GLI2 molecules, are translocated to nucleus and participate to the up-regulation of Hh target gene expression, including GLI1 and PTCH1, and induction of a cellular response.
